RPS7P12 (Homo sapiens): relations recorded in Comparative Toxicogenomics Database

RPS7P12 is affected by S-(1,2-dichlorovinyl)-L-cysteine [PMID 35811015]; lipopolysaccharide [PMID 35811015].